The Iron-Regulated Secreted Exoprotein (IrsA) Family (TC 8.A.247)

Transporter Classification Database family. Class 8: Accessory Factors Involved in Transport; subclass 8.A: Auxiliary transport proteins. 6 transport systems.

8.A.247.1.1  Iron-reglulated secreted A (IrsA) protein of 144 aas with 1 N-terminal TMS. Legionella pneumophila (cause of Legionnaires' disease) secretes IrsA, an iron-regulated exoprotein that facilitates bacterial growth in low-iron conditions and modulates biofilm formation (Lopez et al. 2024). IsrA is transcriptionally regulated by Fur and encodes a ~15 kDa protein. It was present in all L. pneumophila strains examined and had homologs in a subset of the other Legionella species. Compatible with it containing a classic signal sequence, the protein was detected in bacterial culture supernatants in a manner dependent upon the L. pneumophila type II secretion system. It had growth-enhancing activity after examining an Lp02 mutant that lacked both IrsA and the Fe2+-transporter FeoB. The irsA mutant of 130b, but not its complemented derivative, did, however, display increased biofilm formation on both plastic and agar surfaces, and compatible with this, the mutant hyper-aggregated (Lopez et al. 2024).
Example: IrsA of Legionella pneumophila
Substrates: iron atom
Protein: XGU11743.1 - iron-regulated secreted protein A - Legionella pneumophila 130b - 1 TMS

8.A.247.1.2  Uncharacterized protein of 178 aas with 1 N-terminal TMS. A homolog of IrsA of L. pheumophila
Example: IrsA homolog of Parashewanella hymeniacidonis
Protein: WP_205000866.1 - hypothetical protein - Parashewanella hymeniacidonis - 1 TMS

8.A.247.1.3  IrsA homolog of 183 aas with 1 N-terminal TMS and possibly 1 C-terminal TMS.
Example: IrsA homolog of Fluviispira multicolorata
Protein: WP_152213451.1 - hypothetical protein - Fluviispira multicolorata

8.A.247.1.4  Uncharacterized IrsA homolog of 171 aas and 1 N-terminal TMS.
Example: UP of Silvanigrella aquatica
Protein: WP_148697309.1 - hypothetical protein - Silvanigrella aquatica

8.A.247.1.5  IrsA homologue of 171 aas with 1 N-terminal TMS.
Example: IrsA homologue of Parashewanella curva
Protein: WP_121838093.1 - hypothetical protein - Parashewanella curva - 1 TMS

8.A.247.1.6  Uncharacterized protein of 198 aas and 1 N-terminal TMS.
Example: UP of an unclassified Endozoicomonas
Protein: WP_354010172.1 - MULTISPECIES: hypothetical protein - unclassified Endozoicomonas